ADAMTS2 (Homo sapiens): relations recorded in Comparative Toxicogenomics Database
Gene-to-gene relations here were derived automatically, often by joining two papers through a shared chemical. They need not mean that one gene acts on the other.

ADAMTS2 has its expression controlled by NOG [PMID 27188386].
ADAMTS2 is affected by 2-palmitoylglycerol [PMID 37199045]; Aflatoxin B2 alpha [PMID 30157460]; Arsenic [PMID 25304211, 36861143]; Arsenic Trioxide [PMID 20458559]; CGP 52608 [PMID 28238834]; Resveratrol [PMID 23557933]; aflatoxin B1 [PMID 30157460]; benzo[a]pyrene [PMID 27901495, 30157460]; benzo[e]pyrene [PMID 30157460]; bisphenol A [PMID 31601247]; cyclosporin A [PMID 34681664]; dorsomorphin [PMID 27188386]; doxorubicin [PMID 29803840]; fulvestrant [PMID 31601247]; gold molecular entity [PMID 34973136]; lead(0) [PMID 28903495]; mercury dibromide [PMID 27188386]; methapyrilene [PMID 30157460]; methylmercury chloride [PMID 28001369]; paraquat [PMID 34681664]; phenylmercury acetate [PMID 26272509, 27188386]; progesterone [PMID 20864642]; triclosan [PMID 34681664]; valproic acid [PMID 17292431, 25979313, 29154799].
ADAMTS2 is in a complex with RORA.